Target: CCNG2
Organism: Homo sapiens
Identifier: Q16589
Protein name: Cyclin-G2

Regulation collected from pathway and interaction resources:
- TP53 (Cellular tumor antigen p53) activates CCNG2 [SPIKE, Wang; PMID 16713569]
- Signalling regulators without a cited paper, each inhibits CCNG2: ESR1 [Wang]
- FOXO3 (Forkhead box protein O3) induces transcription of CCNG2 [ARACNe-GTEx, DoRothEA-A, ExTRI, HTRI, HTRIdb, IntAct, KEGG, NTNU.Curated, TFactS, DoRothEA confidence A; PMID 1235163414966295, 14966295, 16493026, 18226221, 21532621]
- FOXO1 (Forkhead box protein O1) induces transcription of CCNG2 [KEGG, TFactS, DoRothEA confidence A; PMID 12351634, 14966295, 16493026]
- AR (Androgen receptor) induces transcription of CCNG2 [DoRothEA-A, DoRothEA-reviews, HTRIdb, DoRothEA confidence A; PMID 17721441, 20610535]
- ESR1 (Estrogen receptor) induces transcription of CCNG2 [ExTRI, HTRI, HTRIdb, DoRothEA confidence D; PMID 16608856, 22596188]
- TP53 (Cellular tumor antigen p53) induces transcription of CCNG2 [ExTRI, KEGG, PAZAR, DoRothEA confidence A; PMID 19427386, 8806701]
- AHR (Aryl hydrocarbon receptor) induces transcription of CCNG2 [ExTRI, NTNU.Curated, TRRUST, DoRothEA confidence D; PMID 22596188]
- BACH1 (Transcription regulator protein BACH1) induces transcription of CCNG2 [GOA; PMID 21555518]
- E2F4 (Transcription factor E2F4) regulates transcription of CCNG2 [ARACNe-GTEx, HTRIdb, PAZAR, ReMap, DoRothEA confidence B; PMID 17531812]
- FOXA1 (Hepatocyte nuclear factor 3-alpha) induces transcription of CCNG2 [ExTRI, NTNU.Curated, PAZAR, TRRUST, DoRothEA confidence A; PMID 22596188]
- FOXO4 (Forkhead box protein O4) induces transcription of CCNG2 [TFactS; PMID 14966295]
- FOXP3 (Forkhead box protein P3) regulates transcription of CCNG2 [HTRIdb; PMID 20554955]
- OTX2 (Homeobox protein OTX2) induces transcription of CCNG2 [TRRUST, DoRothEA confidence D; PMID 21047732]
- SMAD2 (SMAD family member 2) induces transcription of CCNG2 [ExTRI, NTNU.Curated; PMID 21532621]
- SMAD3 (SMAD family member 3) induces transcription of CCNG2 [ExTRI, IntAct, NTNU.Curated, DoRothEA confidence D; PMID 21532621]
- SMAD4 (SMAD family member 4) induces transcription of CCNG2 [ExTRI, IntAct, NTNU.Curated, DoRothEA confidence D; PMID 21532621]
- TP73 (Tumor protein p73) regulates transcription of CCNG2 [HTRIdb; PMID 21245298]
- ZEB1 (Zinc finger E-box-binding homeobox 1) induces transcription of CCNG2 [ExTRI, NTNU.Curated, ReMap, DoRothEA confidence D; PMID 16493026]
- hsa-miR-1246 targets the mRNA of CCNG2 [miRTarBase; PMID 32196930]
- Binding partners, no direction known: FOXO6 [KEGG]; PPP2CA [HPRD, SPIKE; PMID 11956189, 16189514]; PTPA [HPRD, SPIKE; PMID 11956189, 16189514]

Intercellular roles and location: intracellular